9130008F23Rik (MGI:MGI:1918833)
Organism: Mus musculus
Type: Gene Ontology causal activity model

Annotated activities:
- 9130008F23Rik acts causally upstream of or within blastocyst hatching [PMID 27869233]
- 9130008F23Rik has no recorded molecular function [GO_REF:0000015]
Other statements:
- 9130008F23Rik has no recorded location [GO_REF:0000015]